Organism: Deinococcus radiodurans (strain ATCC 13939 / DSM 20539 / JCM 16871 / CCUG 27074 / LMG 4051 / NBRC 15346 / NCIMB 9279 / VKM B-1422 / R1)

Sub-pathway: L-seryl-tRNA(Sec) from L-serine and tRNA(Sec)
Step 1 of 1: Serine--tRNA ligase, gene serS (DR_1276), UniProt Q9RUV5, EC 6.1.1.11
  tRNA(Ser) + L-serine + ATP = L-seryl-tRNA(Ser) + AMP + diphosphate + H(+) [RHEA:12292]
  tRNA(Sec) + L-serine + ATP = L-seryl-tRNA(Sec) + AMP + diphosphate + H(+) [RHEA:42580]
  Location: Cytoplasm
  Evidence for the pathway: by sequence model

Pathway: selenocysteinyl-tRNA(Sec) biosynthesis (aminoacyl-trna biosynthesis) in Deinococcus radiodurans (strain ATCC 13939 / DSM 20539 / JCM 16871 / CCUG 27074 / LMG 4051 / NBRC 15346 / NCIMB 9279 / VKM B-1422 / R1).
